BAK-MFN2
Signalling relations curated in SPIKE. Organism: Homo sapiens.
The dissociation of BAK from Mfn2 and interaction of BAK with MNF1 might cause apoptosis.

Am J Respir Cell Mol Biol.

Waxman AB, Kolliputi N.

- Complex with members: MFN2, BAK1